Regulon: LtbR regulon
Species: Corynebacterium efficiens YS-314
Database: RegPrecise 3
Biological process: Tryptophan biosynthesis; Leucine biosynthesis
Regulator family: IclR
Regulator locus tag: CE1426
Regulog: LtbR - Corynebacteriaceae
Regulator type: Transcription factor
Regulation mode: repressor
Size: 11 genes in 5 operons
Method: comparative genomics reconstruction; positions are relative to the first gene's start codon

Regulated operons:
- ltbR. Sites: AATCCCACTCTTTGGGACA at -189 (score 4.7); CGTTTCGCTTCATGGGATA at -168 (score 4.3); TGTCCCACACAGTGGACTG at -32 (score 4.3). Genes: ltbR (CE1426): Leucine and tryptophan biosynthesis transcriptional regulator LtbR, IclR family.
- trpE-trpG-trpD-trpCF-trpB-trpA. Site: AAGCCCCATTAATGAGTTG at -16 (score 3.3). Genes: trpE (CE2868): Anthranilate synthase, aminase component (EC 4.1.3.27); trpG (CE2869): Anthranilate synthase, amidotransferase component (EC 4.1.3.27); trpD (CE2870): Anthranilate phosphoribosyltransferase (EC 2.4.2.18); trpCF (CE2871): Indole-3-glycerol phosphate synthase (EC 4.1.1.48) / Phosphoribosylanthranilate isomerase (EC 5.3.1.24); trpB (CE2872): Tryptophan synthase beta chain (EC 4.2.1.20); trpA (CE2873): Tryptophan synthase alpha chain (EC 4.2.1.20).
- cg1658. Sites: CTTCCCATTAAATGGGATA at -128 (score 4.5); CGTTTCATATCATGGGATT at -98 (score 4.9). Genes: cg1658 (CE1595): Putative leucine permease.
- leuB. Site: AATCCCGCAAAATGAAACT at 13 (score 4.7). Genes: leuB (CE1383): 3-isopropylmalate dehydrogenase (EC 1.1.1.85).
- leuC-leuD. Sites: TATCCCATGAAGCGAAACG at -170 (score 4.3); TGTCCCAAAGAGTGGGATT at -149 (score 4.7). Genes: leuC (CE1427): 3-isopropylmalate dehydratase large, subunit (EC 4.2.1.33); leuD (CE1428): 3-isopropylmalate dehydratase, small subunit (EC 4.2.1.33).
